MNXR140159: RXN-10054.c

Reaction: methylglyoxal = enolaldehyde
Mass and charge balanced.
Compounds:
- methylglyoxal (MNXM310; chebi:17158), C3H4O2, charge 0, SMILES CC(=O)C=O
- enolaldehyde (MNXM722979; metacycM:CPD-10807), C3H4O2, charge 0, SMILES C=C(O)C=O

The same reaction in each source database:
- MetaCyc RXN-10054: enolaldehyde => methylglyoxal
- ModelSEED rxn20828 (RXN-10054.c): enolaldehyde = 2-Oxopropanal
